MNXR162756: Export Mediated by ATP Binding Cassette (ABC) Transporters

Reaction: sphing-4-enine 1-phosphate [side 1] + H(+) [side 2] + ADP [side 2] + phosphate [side 2] = sphing-4-enine 1-phosphate [side 2] + ATP [side 2] + H2O [side 2]
Mass and charge balanced. Transport between compartments.
Compounds:
- sphing-4-enine 1-phosphate (MNXM1104091; chebi:60119), C18H37NO5P, charge -1, SMILES CCCCCCCCCCCCC/C=C/[C@@H](O)[C@@H]([NH3+])COP(=O)([O-])[O-]
- H(+) (MNXM1; mnx:PROTON), H, charge 1, SMILES [H+]
- ADP (MNXM40333; chebi:456216), C10H12N5O10P2, charge -3, SMILES NC1=NC=NC2=C1N=CN2[C@@H]1O[C@H](COP(=O)([O-])OP(=O)([O-])[O-])[C@@H](O)[C@H]1O
- phosphate (MNXM9; chebi:43474), HO4P, charge -2, SMILES [H]OP(=O)([O-])[O-]
- ATP (MNXM3; chebi:30616), C10H12N5O13P3, charge -4, SMILES NC1=NC=NC2=C1N=CN2[C@@H]1O[C@H](COP(=O)([O-])OP(=O)([O-])OP(=O)([O-])[O-])[C@@H](O)[C@H]1O
- H2O (WATER; mnx:WATER), H2O, charge 0, SMILES [H]O[H]

The same reaction in each source database:
- BiGG SPHS1Pt2e (Export Mediated by ATP Binding Cassette (ABC) Transporters): ADP C10H12N5O10P2 [cytosol] + H+ [cytosol] + Phosphate [cytosol] + Sphingosine 1-phosphate [extracellular] = ATP C10H12N5O13P3 [cytosol] + H2O H2O [cytosol] + Sphingosine 1-phosphate [cytosol]
- VMH SPHS1Pt2e: Water [cytosol] + ATP [cytosol] + sphingosine 1-phosphate(1-) [cytosol] => h [cytosol] + ADP [cytosol] + hydrogenphosphate [cytosol] + sphingosine 1-phosphate(1-) [extracellular]
